Text mining of the figure suggests these Homo sapiens genes: PRKAR2A, PRKACA, NFKBIA, PRKAR1B, PRKACG, NFKB1, PRKAR2B, ADRB2, PRKACB, CD86, PRKAR1A

Caption: The beta2-adrenergic receptor and CD86 signaling pathways converge to induce an increase in the level of IgG1 produced by an activated B cell. The β2AR engagement on an activated B cell activates cAMP/PKA/ CREB, while CD86 engagement on an activated B cell activates lyn kinase, CD19, Akt, IkB, and NFkB. The signaling pathway activated by β2AR and CD86 engagement cause an increase in the co-activator protein OCA-B and the transcription factor Oct-2, respectively. OCA-B and Oct-2 interact and translocate to the nucleus and bind to the 3'IgH-enhancer to increase the rate of IgG1 transcription, which increases the level of IgG1 produced by the cell. The increase in IgG1 is not due to an increase in the number of naïve B cell switching to the production of IgG1.
Paper: The Beta2-Adrenergic Receptor on T and B Lymphocytes: Do We Understand It Yet?. Virginia M. Sanders. Brain Behav Immun. ;26(2):195-200. PMC3243812, F7
Pathway figure: Beta2-adrenergic receptor and CD86 signaling pathways converge to induce an increase in the level of IgG1 produced by an activated B cell
